MNXR134039: indoleamine 2,3-dioxygenase

Reaction: 5-hydroxy-D-tryptophan (MNXM38145) + O2 (MNXM735438) = 5-hydroxy-N-formyl-L-kynurenine (MNXM5015)
Mass and charge balanced.
EC numbers: 1.13.11.52 (indoleamine 2,3-dioxygenase)

The same reaction in each source database:
- SABIO-RK 9831: O2 + 5-Hydroxy-D-tryptophan = 5-Hydroxy-N-formylkynurenine
